6-formylindolo(3,2-b)carbazole
Pagrus major, Comparative Toxicogenomics Database, MeSH C111855

Interactions in context:
- [6-formylindolo(3,2-b)carbazole co-treated with AHR1 protein] results in increased expression of AHR2 mRNA (PMID 27188387)
- [6-formylindolo(3,2-b)carbazole co-treated with AHR2 protein] results in increased expression of AHR2 mRNA (PMID 27188387, 27188387)
